Pathway figure: Acute inhibition of diacylglycerol lipase blocks endocannabinoid-mediated retrograde signalling: evidence for on-demand biosynthesis of 2-arachidonoylglycerol
Paper: Acute inhibition of diacylglycerol lipase blocks endocannabinoid-mediated retrograde signalling: evidence for on-demand biosynthesis of 2-arachidonoylglycerol. Yuki Hashimotodani, et al. J Physiol. 2013 Oct 1;591(Pt 19):4765-4776. PMC3800453, F6

Caption: A, schematic diagram illustrating two models that explain how 2-AG is released upon activation of postsynaptic neurons. In the on-demand biosynthesis model (‘on demand’), postsynaptic activation induces production of diacylglycerol (DG). DG is then converted to 2-arachidonoylglycerol (2-AG) by DG lipase α (DGLα) and 2-AG is released as retrograde messenger. In this model, acute pharmacological inhibition of DGLα is expected to block the retrograde signalling. In the pre-formed pool model (‘pre-formed’), 2-AG is synthesized constitutively by DGLα and stored in neurons. Postsynaptic activation triggers 2-AG release from the 2-AG pool to initiate retrograde signalling. In this model, the retrograde signalling is expected to remain intact under pharmacological blockade of DGLα until the presumptive 2-AG pool is depleted. B, molecular mechanisms of 2-AG-mediated retrograde signalling based on the on-demand synthesis model. Activation of Gq/11 protein-coupled receptors (Gq/11PCRs) stimulates PLCβ, which produces the 2-AG precursor DG. Activation of voltage-gated Ca2+ channel (VGCC) causes Ca2+ elevation, which induces DG production through an unknown pathway and also facilitates the Gq/11PCR–PLCβ signalling pathway. 2-AG is then produced from DG by DGLα and released. The released 2-AG activates presynaptic CB1 receptors, and suppresses the transmitter release.
